Negative regulation of NMDA receptor-mediated neuronal transmission

Organism: Homo sapiens
Source: Reactome R-HSA-9617324

The duration of NMDA receptor-mediated neuronal transmission can be limited by binding of the activated calmodulin to the activated NMDA receptor. In addition to shortening the NMDA channel pore open state, calmodulin interferes with ACTN2-mediated anchoring of NMDA receptors to the postsynaptic density (Ehlers et al. 1996, Wyszynski et al. 1997). Protein phosphatases PPM1E and PPM1F dephosphorylate activated calcium/calmodulin-dependent kinases (CaMKs), thus halting CaMK-mediated signaling (Ishida, Okuno et al. 1998, Ishida et al. 1998, Kitani et al. 2003).
Evidence (PubMed): 8625412, 12807427, 9009191, 9442023, 9875237

Part of: Activation of NMDA receptors and postsynaptic events

Steps (the source gives no order):

Reaction 1: PPM1E dephosphorylates CAMK4
Equation: p-T200-CAMK4:CALM1:4xCa2+ + H2O => CAMK4:CALM1:4xCa2+ + Pi
Location: nucleoplasm
Catalysed by: PPM1E, protein serine/threonine phosphatase activity (EC 3.1.3.16)
Nuclear protein phosphatase 1E (PPM1E, also known as CaM kinase phosphatase N or CaMKP-N) dephosphorylates threonine residue of CAMK4 and inactivates CAMK4 (Kitani et al. 2003).
Where:
  p-T200-CAMK4:CALM1:4xCa2+ = complex of p-T200-CAMK4, CALM1:4xCa2+
  p-T200-CAMK4: with O-phospho-L-threonine at 200
  CALM1:4xCa2+ = complex of 4 Ca2+, CALM1
  CAMK4:CALM1:4xCa2+ = complex of CAMK4, CALM1:4xCa2+
Evidence (PubMed): 12807427

Reaction 2: PPM1F dephosphorylates p-T286-CaMKII
Equation: p-T286-CaMKII dodecamer:CALM1:4xCa2+ + 12 H2O => 12 Pi + CaMKII dodecamer:CALM1:4xCa2+
Location: cytosol
Catalysed by: PPM1F, protein serine/threonine phosphatase activity (EC 3.1.3.16)
Protein phosphatase 1F (PPM1F, also known as CaM-kinase phosphatase or CaMKPase) dephosphorylates the autophosphorylated threonine residue of CaMKII (CAMK2), thus inactivating CaMKII kinase activity (Ishida et al. 1998).
Where:
  p-T286-CaMKII dodecamer:CALM1:4xCa2+ = complex of 12 CALM1:4xCa2+, p-T286-CAMK2 dodecamer
  p-T286-CAMK2 dodecamer = complex of 12 p-T286-CAMK2A,p-T287-CAMK2B,(p-T287-CAMK2D,p-T287-CAMK2G)
  p-T286-CAMK2A,p-T287-CAMK2B,(p-T287-CAMK2D,p-T287-CAMK2G) = any of p-T286-CAMK2A, p-T287-CAMK2B, p-T287-CAMK2D, p-T287-CAMK2G
  p-T286-CAMK2A: with O-phospho-L-threonine at 286
  p-T287-CAMK2B: with O-phospho-L-threonine at 287
  p-T287-CAMK2D: with O-phospho-L-threonine at 287
  p-T287-CAMK2G: with O-phospho-L-threonine at 287
  CaMKII dodecamer:CALM1:4xCa2+ = complex of 12 CALM1:4xCa2+, CAMK2 dodecamer
  CAMK2 dodecamer = complex of 12 CAMK2A,CAMK2B,(CAMK2D,CAMK2G)
  CAMK2A,CAMK2B,(CAMK2D,CAMK2G) = any of CAMK2A, CAMK2B, CAMK2D, CAMK2G
Evidence (PubMed): 9442023

Reaction 3: CALM1:4xCa2+ binds GluN1:GluN2 (GRIN1:GRIN2) NMDA receptors and displaces ACTN2
Equation: Gly,D-Ser:L-Glu:GRIN1:GRIN2 NMDA receptors [plasma membrane] + CALM1:4xCa2+ [cytosol] => ACTN2 homodimer [cytosol] + Gly,D-Ser:L-Glu:GRIN1:GRIN2 NMDA receptors:CALM1:4xCa2+ [plasma membrane]
Calmodulin (CALM1), activated by binding to calcium ions (Ca2+), after influx of calcium through the pore of activated GluN1:GluN2 (GRIN1:GRIN2) NMDA receptors, binds to the GluN1 (GRIN1, NR1) subunit of the NMDA receptors (Ehlers et al. 1995). Binding of calcium-calmodulin complex (CALM1:4xCa2+) competes with binding of alpha-actinin-2 (ACTN2) to GluN1, leading to dissociation of NMDA receptors from ACTN2 (Wyszynski et al. 1997). Calmodulin binding inhibits the activity of NMDA receptors by reducing the duration of the channel pore open state (Ehlers et al. 1996) and possibly by interfering with ACTN2-mediated anchoring of NMDA receptors to the postsynaptic density (Wyszynski et al. 1997).
Where:
  Gly,D-Ser:L-Glu:GRIN1:GRIN2 NMDA receptors = complex of GRIN1:GRIN2 NMDA receptors:PSD proteins, 2 L-Glu, 2 Gly,D-Ser
  GRIN1:GRIN2 NMDA receptors:PSD proteins = complex of LRRC7, CAMK2 dodecamer, GRIN1:GRIN2 NMDA receptors:DLG4:DLG1,DLG2,DLG3,DLG4:NEFL:ACTN2
  GRIN1:GRIN2 NMDA receptors:DLG4:DLG1,DLG2,DLG3,DLG4:NEFL:ACTN2 = complex of GRIN1:GRIN2 NMDA receptors:DLG4:DLG1,DLG2,DLG3,DLG4:NEFL, ACTN2 homodimer
  GRIN1:GRIN2 NMDA receptors:DLG4:DLG1,DLG2,DLG3,DLG4:NEFL = complex of GRIN1:GRIN2 NMDA receptors:DLG4:DLG1,DLG2,DLG3,DLG4, NEFL
  GRIN1:GRIN2 NMDA receptors:DLG4:DLG1,DLG2,DLG3,DLG4 = complex of GRIN1:GRIN2 NMDA receptors, DLG4, DLG1,DLG2,DLG3,DLG4
  GRIN1:GRIN2 NMDA receptors = any of NMDAR, GRIN1:GRIN2A,C,D di-heteromers,GRIN1:GRIN2 tri-heteromers
  NMDAR = complex of 2 GRIN1, 2 GRIN2B
  GRIN1:GRIN2A,C,D di-heteromers,GRIN1:GRIN2 tri-heteromers = any of GRIN1:GRIN2A di-heterotetramer, GRIN1:GRIN2A:GRIN2C tri-heterotetramer, GRIN1:GRIN2C di-heterotetramer, GRIN1:GRIN2A:GRIN2D tri-heterotetramer, GRIN1:GRIN2B:GRIN2D tri-heterotetramer, GRIN1:GRIN2D di-heterotetramer
  GRIN1:GRIN2A di-heterotetramer = complex of 2 GRIN2A, 2 GRIN1
  GRIN1:GRIN2A:GRIN2C tri-heterotetramer = complex of GRIN2C, GRIN2A, 2 GRIN1
  GRIN1:GRIN2C di-heterotetramer = complex of 2 GRIN2C, 2 GRIN1
  GRIN1:GRIN2A:GRIN2D tri-heterotetramer = complex of GRIN2A, 2 GRIN1, GRIN2D
  GRIN1:GRIN2B:GRIN2D tri-heterotetramer = complex of 2 GRIN1, GRIN2D, GRIN2B
  GRIN1:GRIN2D di-heterotetramer = complex of 2 GRIN1, 2 GRIN2D
  DLG1,DLG2,DLG3,DLG4 = any of DLG1 homotetramer, DLG2, DLG3, DLG4
  DLG1 homotetramer = complex of 4 DLG1
  ACTN2 homodimer = complex of 2 ACTN2
  L-Glu = L-glutamate(1-)
  Gly,D-Ser = any of Gly, D-Ser
  Gly = glycine zwitterion
  D-Ser = D-serine zwitterion
  Gly,D-Ser:L-Glu:GRIN1:GRIN2 NMDA receptors:CALM1:4xCa2+ = complex of 2 L-Glu, GRIN1:GRIN2 NMDA receptors:DLG4:DLG1,DLG2,DLG3,DLG4:NEFL:LRRC7:CaMKII dodecamer, 2 Gly,D-Ser, CALM1:4xCa2+
  GRIN1:GRIN2 NMDA receptors:DLG4:DLG1,DLG2,DLG3,DLG4:NEFL:LRRC7:CaMKII dodecamer = complex of LRRC7, GRIN1:GRIN2 NMDA receptors:DLG4:DLG1,DLG2,DLG3,DLG4:NEFL, CAMK2 dodecamer
Evidence (PubMed): 8625412, 9009191

Reaction 4: PPM1F dephosphorylates CAMK1
Equation: H2O + p-T177-CAMK1:CALM1:4xCa2+ => Pi + CAMK1:CALM1:4xCa2+
Location: cytosol
Catalysed by: PPM1F, protein serine/threonine phosphatase activity (EC 3.1.3.16)
Protein phosphatase 1F (PPM1F, also known as CaM-kinase phosphatase or CaMKPase) dephosphorylates and inactivates CAMK1, phosphorylated by CaMKKs (Ishida, Okuno et al. 1998).
Where:
  p-T177-CAMK1:CALM1:4xCa2+ = complex of CALM1:4xCa2+, p-T177-CAMK1
  p-T177-CAMK1: with O-phospho-L-threonine at 177
  CAMK1:CALM1:4xCa2+ = complex of CALM1:4xCa2+, CAMK1
Evidence (PubMed): 9875237
Follows, from another pathway: CaMKKs phosphorylate CAMK1 (in Activation of RAC1 downstream of NMDARs)

Genes (21): ACTN2, CALM1, CAMK1, CAMK2A, CAMK2B, CAMK2D, CAMK2G, CAMK4, DLG1, DLG2, DLG3, DLG4, GRIN1, GRIN2A, GRIN2B, GRIN2C, GRIN2D, LRRC7, NEFL, PPM1E, PPM1F